Organism: Homo sapiens
Source: TCDB, family

Members (31):
1. ATP5F1A, ATP5F1B, ATP5F1C, ATP5F1D, ATP5IF1, ATP5MC1, ATP5MC2, ATP5MC3, ATP5ME, ATP5MF, ATP5MG, ATP5PB, ATP5PD, ATP5PF, ATP5PO, ATP6V0A1, ATP6V0A4, ATP6V0D1, ATP6V1A, ATP6V1B1, ATP6V1B2, ATP6V1C1, ATP6V1C2, ATP6V1E1, ATP6V1F, ATP6V1G1, ATP6V1G3, ATP6V1H, MT-ATP6, MT-ATP8, RNASEK

Category: H+- or Na+-translocating F-type, V-type and A-type ATPase (F-ATPase)